10-Hydroxydecanoate (cpd01788) in ModelSEED biochemistry

formula C10H19O3, charge -1, mass 187.0; SMILES O=C([O-])CCCCCCCCCO; InChIKey YJCJVMMDTBEITC-UHFFFAOYSA-M

Synonyms: 10-Hydroxydecanoic acid; omega-hydroxycaprate; omega-hydroxycapric acid; omega-hydroxydecanoate

KEGG C02774; MetaCyc 10-HYDROXYDECANOATE; ChEBI 11305

Formed in:
- O2 + Decanoate + Reduced flavin <=> H2O + H+ + 10-Hydroxydecanoate + Flavin (rxn41541, EC 1.14.14.M34)
Consumed in:
- NAD + 10-Hydroxydecanoate <=> NADH + H+ + 10-Oxodecanoate (rxn02742, EC 1.1.1.66)
- NADPH + H+ + 10-Hydroxydecanoate => H2O + NADP + Decanoate (rxn21637)